prostaglandin G2
Ovis, Comparative Toxicogenomics Database, MeSH C038291

Interactions in context:
- [PTGS1 protein results in increased metabolism of Arachidonic Acid] which results in increased chemical synthesis of prostaglandin G2 (PMID 7775455)
- [PTGS1 protein results in increased metabolism of prostaglandin G2] which results in increased chemical synthesis of Prostaglandin H2 (PMID 7775455)
